Thap11 (MGI:MGI:1930964)
GO-CAM causal activity model. Organism: Mus musculus.

Annotated activities:
- Thap11 has DNA-binding transcription activator activity, RNA polymerase II-specific [PMID 26876175]
- Thap11 has RNA polymerase II transcription regulatory region sequence-specific DNA binding [PMID 26876175]
- Thap11 acts causally upstream of or within positive regulation of androgen receptor signaling pathway [PMID 26876175]
- Thap11 acts causally upstream of or within cell population proliferation (occurs in retinal progenitor cell) [PMID 26876175]
- Thap11 acts causally upstream of or within electron transport chain (occurs in retina; occurs in mitochondrion) [PMID 26876175]
- Thap11 acts causally upstream of or within regulation of mitochondrial transcription [PMID 26876175]
- Thap11 acts causally upstream of or within negative regulation of transcription by RNA polymerase II [PMID 26876175]
- Thap11 acts causally upstream of or within negative regulation of neuron apoptotic process [PMID 26876175]
- Thap11 acts causally upstream of or within neuron differentiation [PMID 26876175]
Other statements:
- Thap11 (part of RNA polymerase II transcription regulator complex) [PMID 26876175]